Enzyme: methanol dehydrogenase (nicotinoprotein)
EC 1.1.99.37
Class: Oxidoreductases > Acting on the CH-OH group of donors > With unknown physiological acceptors
Systematic name: methanol:acceptor oxidoreductase
Also called: NDMA-dependent methanol dehydrogenase; nicotinoprotein methanol dehydrogenase; methanol:N,N-dimethyl-4-nitrosoaniline oxidoreductase

Reaction
methanol + acceptor = formaldehyde + reduced acceptor

Reactions in KEGG
Methanol + N,N-Dimethyl-4-nitrosoaniline <=> Formaldehyde + 4-(Hydroxylamino)-N,N-dimethylaniline (R09553)

Substrates
methanol; acceptor

Products
formaldehyde; reduced acceptor

Comment
Contains Zn2+ and Mg2+. Nicotinoprotein methanol dehydrogenases have a tightly bound NADP+/NADPH cofactor that does not dissociate during the catalytic process. Instead, the cofactor is regenerated by a second substrate or electron carrier. While the in vivo electron acceptor is not known, N,N-dimethyl-4-nitrosoaniline (NDMA), which is reduced to 4-(hydroxylamino)-N,N-dimethylaniline, can serve this function in vitro. The enzyme has been detected in several Gram-positive methylotrophic bacteria, including Amycolatopsis methanolica, Rhodococcus rhodochrous and Rhodococcus erythropolis [1-3]. These enzymes are decameric, and possess a 5-fold symmetry [4]. Some of the enzymes can also dismutate formaldehyde to methanol and formate [5].

Orthologs
formaldehyde dismutase / methanol dehydrogenase (mdo, K17067)

History
EC 1.1.99.37 created 2010

References
Vonck J et al. Electron microscopic analysis and biochemical characterization of a novel methanol dehydrogenase from the thermotolerant Bacillus sp. C1. J Biol Chem 266:3949-54 (1991) PMID:1995642
Van Ophem PW et al. Nicotinoprotein [NAD(P)-containing] alcohol/aldehyde oxidoreductases. Purification and characterization of a novel type from Amycolatopsis methanolica. Eur J Biochem 212:819-26 (1993) PMID:8385013
Bystrykh LV et al. Electron microscopic analysis and structural characterization of novel NADP(H)-containing methanol: N,N'-dimethyl-4-nitrosoaniline oxidoreductases from the gram-positive methylotrophic bacteria Amycolatopsis methanolica and Mycobacterium gastri MB19. J Bacteriol 175:1814-22 (1993) PMID:8449887
Hektor HJ et al. Identification of a magnesium-dependent NAD(P)(H)-binding domain in the nicotinoprotein methanol dehydrogenase from Bacillus methanolicus. J Biol Chem 277:46966-73 (2002) PMID:12351635
Park H et al. Identification and functional characterization of a gene for the methanol : N,N'-dimethyl-4-nitrosoaniline oxidoreductase from Mycobacterium sp. strain JC1 (DSM 3803). Microbiology 156:463-71 (2010) PMID:19875438
